LETM1: pathway-derived functional interactions
Reactome functional interaction network. Organism: Homo sapiens.

LETM1 acts on [activation] CYC1, MT-CYB, UQCR10, UQCR11, UQCRB, UQCRC1, UQCRC2, UQCRFS1, UQCRH, UQCRQ.
LETM1 is functionally linked, without direction, to [same complex] BCS1L.